MNXR120890: 3-oxochenodeoxycholoyl-CoA Delta4-oxidoreductase

Reaction: NADH (MNXM10) + 7alpha-hydroxy-3-oxochol-4-en-24-oyl-CoA (MNXM163698) + H(+) (MNXM1) = 7alpha-hydroxy-3-oxochol-24-oyl-CoA (MNXM164260) + NAD(+) (MNXM8)
Mass and charge balanced.
EC numbers: 1.3.1.115 (3-oxocholoyl-CoA 4-desaturase)

The same reaction in each source database:
- KEGG R12110 (3-oxochenodeoxycholoyl-CoA Delta4-oxidoreductase): 7alpha-Hydroxy-3-oxochol-24-oyl-CoA + NAD+ <=> 7alpha-Hydroxy-3-oxochol-4-en-24-oyl-CoA + NADH + H+
- MetaCyc RXN-17400: 3-dehydrochenodeoxycholoyl-CoA + NAD+ => 7alpha-hydroxy-3-oxochol-4-en-24-oyl-CoA + NADH + H+
- Rhea 56660: 7alpha-hydroxy-3-oxochol-24-oyl-CoA + NAD(+) = 7alpha-hydroxy-3-oxochol-4-en-24-oyl-CoA + NADH + H(+)
- ModelSEED rxn41945: NAD + 3-oxochenodeoxycholoyl-CoA = NADH + H+ + 7alpha-hydroxy-3-oxochol-4-en-24-oyl-CoA
